A KEGG ortholog group

[Functional classification]
- KEGG Orthology (KO) > Brite Hierarchies > Protein families: genetic information processing > Chromosome and associated proteins
- Chromosome and associated proteins > Eukaryotic type > Nucleosome assembly factors > Histone chaperones > NAPs (Nucleosome assembly proteins)

This ortholog is TSPY-like 5.
KEGG ortholog K11288
Symbol: TSPYL5

[Genes in model organisms]
- Homo sapiens (human): TSPYL5
- Mus musculus (house mouse): Tspyl5
- Rattus norvegicus (rat): Tspyl5

[References]
- Epping MT et al. TSPYL5 suppresses p53 levels and function by physical interaction with USP7. Nat Cell Biol 13:102-8 (2011) PMID:21170034
